RHEA:30851: beta-D-fructose 1-phosphate = D-glyceraldehyde + dihydroxyacetone phosphate

Left side:
- beta-D-fructose 1-phosphate [β-D-fructofuranose 1-phosphate(2−)]: CHEBI:138881; formula C6H11O9P, charge -2; SMILES O=P([O-])([O-])OC[C@@]1(O)O[C@H](CO)[C@@H](O)[C@@H]1O
Right side:
- D-glyceraldehyde: CHEBI:17378; formula C3H6O3, charge 0; SMILES O=C[C@H](O)CO
- dihydroxyacetone phosphate [glycerone phosphate(2−)]: CHEBI:57642; formula C3H5O6P, charge -2; SMILES O=C(CO)COP(=O)([O-])[O-]
Reaction SMILES (left to right): O=P([O-])([O-])OC[C@@]1(O)O[C@H](CO)[C@@H](O)[C@@H]1O>>[H]C(=O)[C@H](O)CO.O=C(CO)COP(=O)([O-])[O-]
Status: approved, chemically balanced.
Gene Ontology function: GO:0061609 fructose-1-phosphate aldolase activity
Cross-references: Reactome R-HSA-70342.7; MetaCyc RXN-8631; KEGG R02568

Enzymes curated in Swiss-Prot (8 proteins, 8 organisms):
- Drosophila melanogaster (Fruit fly): Aldo, Fructose-bisphosphate aldolase (P07764; experimental; PMID:8537310)
- Homo sapiens (Human): ALDOB, Fructose-bisphosphate aldolase B (P05062; physiological direction left-to-right and right-to-left; experimental; PMID:10970798, PMID:12205126, PMID:20848650)
- Mus musculus (Mouse): Aldob, Fructose-bisphosphate aldolase B (Q91Y97; physiological direction left-to-right and right-to-left; experimental; PMID:25637246)
- Bos taurus (Bovine): ALDOB, Fructose-bisphosphate aldolase B (Q3T0S5; physiological direction left-to-right and right-to-left; by similarity)
- Oryctolagus cuniculus (Rabbit): ALDOB, Fructose-bisphosphate aldolase B (P79226; physiological direction left-to-right and right-to-left; by similarity)
- Ovis aries (Sheep): ALDOB, Fructose-bisphosphate aldolase B (P52210; physiological direction left-to-right and right-to-left; by similarity)
- Pongo abelii (Sumatran orangutan) (Pongo pygmaeus abelii): ALDOB, Fructose-bisphosphate aldolase B (Q5RFA6; physiological direction left-to-right and right-to-left; by similarity)
- Rattus norvegicus (Rat): Aldob, Fructose-bisphosphate aldolase B (P00884; physiological direction left-to-right and right-to-left; by similarity)

Literature: PMID:2649077
